enabled by ZIP1 Scer
GO-CAM causal activity model. Organism: Saccharomyces cerevisiae S288C.

Activities:
1. activity of ZIP1 [PMID 32386601]
   is causally upstream of or within positive regulation of strand invasion [PMID 32386601]

Gene products: ZIP1